RHEA:24208: 1,5-anhydro-D-fructose reductase (1,5-anhydro-D-mannitol-forming)

Enzyme classification: EC 1.1.1.292, 1,5-anhydro-D-fructose reductase (1,5-anhydro-D-mannitol-forming)
Equation: 1,5-anhydro-D-mannitol + NADP(+) = 1,5-anhydro-D-fructose + NADPH + H(+)
Left side:
- 1,5-anhydro-D-mannitol: CHEBI:49182; formula C6H12O5, charge 0; SMILES OC[C@H]1OC[C@@H](O)[C@@H](O)[C@@H]1O
- NADP(+) [NADP(3−)]: CHEBI:58349; formula C21H25N7O17P3, charge -3; SMILES NC(=O)c1ccc[n+]([C@@H]2O[C@H](COP(=O)([O-])OP(=O)([O-])OC[C@H]3O[C@@H](n4cnc5c(N)ncnc54)[C@H](OP(=O)([O-])[O-])[C@@H]3O)[C@@H](O)[C@H]2O)c1
Right side:
- 1,5-anhydro-D-fructose: CHEBI:16715; formula C6H10O5, charge 0; SMILES O=C1CO[C@H](CO)[C@@H](O)[C@@H]1O
- NADPH [NADPH(4−)]: CHEBI:57783; formula C21H26N7O17P3, charge -4; SMILES NC(=O)C1=CN([C@@H]2O[C@H](COP(=O)([O-])OP(=O)([O-])OC[C@H]3O[C@@H](n4cnc5c(N)ncnc54)[C@H](OP(=O)([O-])[O-])[C@@H]3O)[C@@H](O)[C@H]2O)C=CC1
- H(+) [hydron]: CHEBI:15378; formula H, charge 1; SMILES [H+]
Reaction SMILES (left to right): OC[C@H]1OC[C@@H](O)[C@@H](O)[C@@H]1O.NC(=O)C1=CC=C[N+]([C@@H]2O[C@H](COP(=O)([O-])OP(=O)([O-])OC[C@H]3O[C@@H](N4C=NC5=C4N=CN=C5N)[C@H](OP(=O)([O-])[O-])[C@@H]3O)[C@@H](O)[C@H]2O)=C1>>O=C1CO[C@H](CO)[C@@H](O)[C@@H]1O.NC(=O)C1=CN([C@@H]2O[C@H](COP(=O)([O-])OP(=O)([O-])OC[C@H]3O[C@@H](N4C=NC5=C4N=CN=C5N)[C@H](OP(=O)([O-])[O-])[C@@H]3O)[C@@H](O)[C@H]2O)C=CC1.[H+]
Status: approved, chemically balanced.
Gene Ontology function: GO:0033712 1,5-anhydro-D-fructose reductase (1,5-anhydro-D-mannitol-forming) activity
Cross-references: MetaCyc 1.1.1.292-RXN; KEGG R08194

Enzymes curated in Swiss-Prot (2 proteins, 2 organisms):
- Ensifer adhaerens (Sinorhizobium morelense): afr, 1,5-anhydro-D-fructose reductase (Q2I8V6; experimental; PMID:16461673)
- Rhizobium meliloti (strain 1021) (Ensifer meliloti) (Sinorhizobium meliloti): afr, 1,5-anhydro-D-fructose reductase (Q92KZ3)

Literature: PMID:16906761, PMID:16461673
